RECON1: Oxidative Phosphorylation (part 2 of 3)
Organism: Homo sapiens
6 reactions and 92 genes.

(continued) and ATP5PB and ATP5MC3 and ATP5PD) or (NSF and ATP5PD and ATP5PB and ATP5MC2 and ATP5PF and ATP5ME and ATP5MF and ATP5MG) or (NSF and ATP5PF and ATP5PD and ATP5PB and ATP5ME and ATP5MC2 and ATP5MF and ATP5MG) or (ATP5PB and ATP5PD and NSF and ATP5PF and ATP5MF and ATP5MG and ATP5ME and ATP5MC2) or (ATP5ME and ATP5PB and ATP5PF and ATP5MG and NSF and ATP5MF and ATP5PD and ATP5MC1) or (ATP5PB and ATP5PD and ATP5PF and NSF and ATP5MF and ATP5MG and ATP5MC3 and ATP5ME) or (ATP5ME and ATP5MG and ATP5MF and ATP5PF and NSF and ATP5MC1 and ATP5PD and ATP5PB) or (ATP5PF and ATP5ME and ATP5PB and ATP5MG and ATP5MF and NSF and ATP5MC1 and ATP5PD) or (ATP5PD and ATP5PB and NSF and ATP5PF and ATP5MG and ATP5MF and ATP5MC2 and ATP5ME) or (ATP5ME and ATP5PF and ATP5MC2 and ATP5MF and ATP5MG and NSF and ATP5PB and ATP5PD) or (ATP5PF and ATP5MF and NSF and ATP5PB and ATP5PD and ATP5MC3 and ATP5ME and ATP5MG) or (ATP5MF and NSF and ATP5MC1 and ATP5PD and ATP5PB and ATP5PF and ATP5ME and ATP5MG) or (ATP5MF and NSF and ATP5PD and ATP5MC3 and ATP5ME and ATP5PF and ATP5PB and ATP5MG) or (ATP5MF and ATP5MC1 and NSF and ATP5PB and ATP5PD and ATP5PF and ATP5ME and ATP5MG) or (ATP5ME and ATP5MF and ATP5PF and ATP5MG and NSF and ATP5PB and ATP5MC1 and ATP5PD) or (ATP5PF and NSF and ATP5PB and ATP5PD and ATP5ME and ATP5MC3 and ATP5MF and ATP5MG) or (ATP5PB and ATP5PD and NSF and ATP5MF and ATP5MG and ATP5PF and ATP5ME and ATP5MC2) or (NSF and ATP5PD and ATP5MC3 and ATP5ME and ATP5PB and ATP5PF and ATP5MF and ATP5MG) or (ATP5ME and ATP5MF and ATP5MG and NSF and ATP5MC1 and ATP5PF and ATP5PD and ATP5PB) or (ATP5PF and ATP5MG and ATP5MF and ATP5MC2 and ATP5PB and ATP5ME and ATP5PD and NSF) or (ATP5MF and NSF and ATP5PF and ATP5PD and ATP5PB and ATP5MC1 and ATP5ME and ATP5MG) or (ATP5PF and ATP5MG and ATP5ME and ATP5MC3 and ATP5PB and ATP5PD and NSF and ATP5MF) or (ATP5MC2 and ATP5ME and ATP5MG and ATP5MF and ATP5PF and NSF and ATP5PD and ATP5PB) or (ATP5PD and ATP5PB and ATP5MC1 and ATP5PF and NSF and ATP5MG and ATP5MF and ATP5ME) or (ATP5MG and ATP5PF and ATP5ME and ATP5MC3 and ATP5PB and ATP5PD and NSF and ATP5MF) or (ATP5PD and ATP5PB and NSF and ATP5MG and ATP5MF and ATP5MC3 and ATP5PF and ATP5ME) or (ATP5MG and ATP5PB and ATP5ME and ATP5MC3 and ATP5PD and NSF and ATP5PF and ATP5MF) or (NSF and ATP5MC3 and ATP5PD and ATP5PB and ATP5ME and ATP5PF and ATP5MG and ATP5MF) or (ATP5ME and ATP5MC2 and ATP5PF and ATP5MF and ATP5MG and NSF and ATP5PB and ATP5PD) or (ATP5PB and ATP5MC3 and ATP5PD and NSF and ATP5MF and ATP5MG and ATP5PF and ATP5ME) or (ATP5PF and NSF and ATP5MC1 and ATP5PD and ATP5PB and ATP5ME and ATP5MF and ATP5MG) or (ATP5ME and ATP5MC3 and ATP5PF and ATP5MF and ATP5MG and NSF and ATP5PB and ATP5PD) or (ATP5MF and ATP5MG and ATP5ME and ATP5PB and ATP5MC3 and ATP5PD and NSF and ATP5PF) or (ATP5PD and ATP5PB and ATP5MC1 and NSF and ATP5MG and ATP5MF and ATP5PF and ATP5ME) or (ATP5PB and ATP5MC3 and ATP5PD and NSF and ATP5MF and ATP5MG and ATP5ME and ATP5PF) or (ATP5PD and ATP5PB and ATP5PF and NSF and ATP5MG and ATP5MF and ATP5MC3 and ATP5ME) or (ATP5ME and ATP5MG and ATP5MF and NSF and ATP5PF and ATP5MC1 and ATP5PD and ATP5PB) or (ATP5PF and NSF and ATP5MF and ATP5PD and ATP5PB and ATP5ME and ATP5MC2 and ATP5MG) or (NSF and ATP5PF and ATP5MC3 and ATP5PD and ATP5ME and ATP5PB and ATP5MF and ATP5MG) or (ATP5PB and ATP5PD and ATP5PF and NSF and ATP5MG and ATP5MF and ATP5ME and ATP5MC3) or (ATP5MC3 and ATP5PD and ATP5PB and ATP5PF and NSF and ATP5MF and ATP5MG and ATP5ME) or (NSF and ATP5PD and ATP5PB and ATP5PF and ATP5MC2 and ATP5ME and ATP5MG and ATP5MF) or (ATP5MF and ATP5MG and ATP5PF and ATP5PB and ATP5ME and ATP5PD and ATP5MC1 and NSF) or (ATP5MF and ATP5MG and ATP5ME and ATP5PF and ATP5PB and ATP5MC3 and ATP5PD and NSF) or (ATP5PD and ATP5MC3 and NSF and ATP5PF and ATP5MF and ATP5MG and ATP5PB and ATP5ME) or (ATP5MC3 and ATP5ME and ATP5PF and ATP5MG and ATP5MF and NSF and ATP5PD and ATP5PB) or (ATP5PD and ATP5PB and NSF and ATP5MG and ATP5MF and ATP5PF and ATP5MC2 and ATP5ME) or (NSF and ATP5PD and ATP5PB and ATP5ME and ATP5PF and ATP5MC3 and ATP5MF and ATP5MG) or (ATP5PF and ATP5MG and ATP5ME and ATP5MC2 and ATP5PB and ATP5PD and NSF and ATP5MF) or (ATP5PB and ATP5PD and NSF and ATP5MC1 and ATP5MF and ATP5MG and ATP5ME and ATP5PF) or (NSF and ATP5PD and ATP5PB and ATP5ME and ATP5MC2 and ATP5PF and ATP5MG and ATP5MF) or (ATP5PD and ATP5MC3 and NSF and ATP5MG and ATP5MF and ATP5ME and ATP5PF and ATP5PB) or (ATP5MG and ATP5MF and ATP5PF and ATP5ME and ATP5MC3 and ATP5PB and ATP5PD and NSF) or (NSF and ATP5PF and ATP5MF and ATP5MC3 and ATP5PD and ATP5PB and ATP5ME and ATP5MG) or (ATP5PB and ATP5PF and ATP5ME and ATP5MF and ATP5MG and NSF and ATP5MC3 and ATP5PD) or (NSF and ATP5PD and ATP5PB and ATP5MC2 and ATP5PF and ATP5ME and ATP5MG and ATP5MF) or (NSF and ATP5PD and ATP5PB and ATP5MC3 and ATP5ME and ATP5MF and ATP5PF and ATP5MG) or (ATP5PF and ATP5MF and NSF and ATP5MC3 and ATP5PD and ATP5PB and ATP5ME and ATP5MG) or (ATP5MC3 and ATP5ME and ATP5PB and ATP5PF and ATP5MG and ATP5MF and NSF and ATP5PD) or (ATP5PF and NSF and ATP5PB and ATP5PD and ATP5MC3 and ATP5ME and ATP5MG and ATP5MF) or (NSF and ATP5PF and ATP5PD and ATP5MC1 and ATP5PB and ATP5ME and ATP5MF and ATP5MG) or (ATP5PB and ATP5ME and ATP5MC2 and ATP5PF and ATP5MG and NSF and ATP5MF and ATP5PD) or (ATP5MF and NSF and ATP5MC3 and ATP5PD and ATP5PB and ATP5PF and ATP5ME and ATP5MG) or (ATP5MG and ATP5ME and ATP5MC2 and ATP5PB and ATP5PD and NSF and ATP5PF and ATP5MF) or (ATP5ME and ATP5PF and ATP5MG and ATP5MF and NSF and ATP5MC3 and ATP5PD and ATP5PB) or (ATP5ME and ATP5PB and ATP5MF and ATP5MG and NSF and ATP5PF and ATP5MC1 and ATP5PD) or (ATP5PD and ATP5PB and ATP5MC3 and NSF and ATP5MF and ATP5MG and ATP5PF and ATP5ME) or (ATP5PB and ATP5PD and NSF and ATP5PF and ATP5MF and ATP5MG and ATP5ME and ATP5MC2) or (NSF and ATP5PD and ATP5MC2 and ATP5PF and ATP5PB and ATP5ME and ATP5MG and ATP5MF) or (ATP5PD and NSF and ATP5MF and ATP5MG and ATP5ME and ATP5PB and ATP5PF and ATP5MC2) or (NSF and ATP5PB and ATP5PD and ATP5ME and ATP5MC3 and ATP5PF and ATP5MF and ATP5MG) or (NSF and ATP5MF and ATP5MC3 and ATP5PB and ATP5PD and ATP5ME and ATP5PF and ATP5MG) or (NSF and ATP5PD and ATP5PB and ATP5MC2 and ATP5ME and ATP5PF and ATP5MG and ATP5MF) or (ATP5PB and ATP5PD and NSF and ATP5PF and ATP5MF and ATP5MG and ATP5ME and ATP5MC2) or (ATP5MF and ATP5MG and ATP5MC2 and ATP5PF and ATP5ME and ATP5PB and ATP5PD and NSF) or (ATP5MG and ATP5ME and ATP5MC3 and ATP5PB and ATP5PD and NSF and ATP5PF and ATP5MF) or (ATP5MG and ATP5ME and ATP5PD and ATP5PB and ATP5MC1 and NSF and ATP5PF and ATP5MF) or (ATP5PD and ATP5MC3 and NSF and ATP5MF and ATP5MG and ATP5ME and ATP5PB and ATP5PF) or (ATP5PD and ATP5PF and NSF and ATP5MG and ATP5MF and ATP5MC2 and ATP5ME and ATP5PB) or (ATP5PB and ATP5PD and NSF and ATP5MF and ATP5MG and ATP5MC2 and ATP5PF and ATP5ME) or (ATP5PD and ATP5PB and ATP5MC1 and NSF and ATP5MG and ATP5MF and ATP5PF and ATP5ME) or (ATP5MG and ATP5PF and ATP5ME and ATP5PB and ATP5MC3 and ATP5PD and NSF and ATP5MF) or (ATP5MC3 and ATP5PD and ATP5PB and NSF and ATP5MG and ATP5MF and ATP5PF and ATP5ME) or (ATP5MF and ATP5MG and ATP5ME and ATP5PF and ATP5PB and ATP5PD and NSF and ATP5MC1) or (ATP5ME and ATP5MG and ATP5PF and NSF and ATP5MC1 and ATP5MF and ATP5PB and ATP5PD) or (ATP5MC3 and ATP5PD and ATP5PF and NSF and ATP5MG and ATP5MF and ATP5ME and ATP5PB) or (ATP5PF and NSF and ATP5PD and ATP5PB and ATP5MC2 and ATP5ME and ATP5MG and ATP5MF) or (ATP5MC3 and ATP5PF and ATP5PB and ATP5ME and ATP5MG and ATP5MF and NSF and ATP5PD) or (ATP5PF and ATP5PB and ATP5ME and ATP5MG and ATP5MF and NSF and ATP5MC1 and ATP5PD) or (ATP5MC1 and NSF and ATP5MF and ATP5PB and ATP5PD and ATP5ME and ATP5MG and ATP5PF) or (ATP5PD and ATP5MC3 and ATP5MF and NSF and ATP5PF and ATP5MG and ATP5PB and ATP5ME) or (ATP5PD and ATP5MC1 and NSF and ATP5MF and ATP5MG and ATP5PB and ATP5ME and ATP5PF) or (ATP5MG and ATP5MC2 and ATP5PF and ATP5PB and ATP5ME and ATP5PD and ATP5MF and NSF) or (ATP5PF and ATP5ME and ATP5MG and ATP5MF and NSF and ATP5MC1 and ATP5PD and ATP5PB) or (ATP5MG and ATP5ME and ATP5PB and ATP5PF and ATP5PD and ATP5MC1 and ATP5MF and NSF) or (ATP5MF and ATP5MG and ATP5PB and ATP5ME and ATP5MC3 and ATP5PD and NSF and ATP5PF) or (ATP5PD and ATP5PB and NSF and ATP5MG and ATP5MF and ATP5MC2 and ATP5PF and ATP5ME) or (NSF and ATP5MC3 and ATP5PD and ATP5PB and ATP5ME and ATP5MF and ATP5MG and ATP5PF) or (ATP5MC1 and NSF and ATP5PB and ATP5PD and ATP5ME and ATP5PF and ATP5MF and ATP5MG) or (NSF and ATP5PF and ATP5MF and ATP5MC3 and ATP5PD and ATP5PB and ATP5ME and ATP5MG) or (ATP5MC1 and NSF and ATP5PD and ATP5PF and ATP5PB and ATP5ME and ATP5MF and ATP5MG) or (NSF and ATP5PF and ATP5PD and ATP5PB and ATP5ME and ATP5MC2 and ATP5MF and ATP5MG) or (ATP5PB and ATP5MC1 and ATP5PD and NSF and ATP5MF and ATP5PF and ATP5MG and ATP5ME) or (ATP5MF and ATP5PF and ATP5MG and ATP5ME and ATP5PB and ATP5PD and ATP5MC3 and NSF) or (ATP5PF and ATP5MC3 and ATP5ME and ATP5MG and ATP5MF and NSF and ATP5PD and ATP5PB) or (ATP5ME and ATP5PB and ATP5MC3 and ATP5MF and ATP5PF and ATP5MG and NSF and ATP5PD) or (ATP5ME and ATP5MG and ATP5MF and NSF and ATP5PF and ATP5PD and ATP5PB and ATP5MC3) or (ATP5MG and ATP5MF and ATP5MC2 and ATP5PF and ATP5ME and ATP5PD and ATP5PB and NSF) or (ATP5ME and ATP5MG and ATP5PF and ATP5MF and ATP5MC1 and NSF and ATP5PD and ATP5PB) or (ATP5MC2 and ATP5PF and ATP5ME and ATP5MG and ATP5MF and NSF and ATP5PB and ATP5PD) or (ATP5ME and ATP5MF and ATP5MG and NSF and ATP5PF and ATP5PB and ATP5MC3 and ATP5PD) or (ATP5MG and ATP5MF and ATP5MC3 and ATP5ME and ATP5PD and ATP5PB and ATP5PF and NSF) or (ATP5MG and ATP5MF and ATP5PF and ATP5ME and ATP5PB and ATP5PD and ATP5MC1 and NSF) or (ATP5PF and ATP5MG and ATP5MC2 and ATP5ME and ATP5PD and ATP5PB and ATP5MF and NSF) or (ATP5PD and ATP5PB and NSF and ATP5PF and ATP5MG and ATP5MF and ATP5MC3 and ATP5ME) or (NSF and ATP5PF and ATP5PB and ATP5PD and ATP5ME and ATP5MC3 and ATP5MF and ATP5MG) or (ATP5PD and NSF and ATP5MG and ATP5MF and ATP5MC3 and ATP5PB and ATP5PF and ATP5ME) or (ATP5MC2 and ATP5ME and ATP5MG and ATP5MF and NSF and ATP5PF and ATP5PB and ATP5PD) or (ATP5PB and ATP5PD and ATP5MF and NSF and ATP5MG and ATP5MC3 and ATP5PF and ATP5ME) or (ATP5MF and NSF and ATP5PD and ATP5MC2 and ATP5ME and ATP5PF and ATP5PB and ATP5MG) or (ATP5PD and NSF and ATP5PF and ATP5MF and ATP5MG and ATP5PB and ATP5ME and ATP5MC2) or (ATP5MC3 and ATP5ME and ATP5MF and ATP5PF and ATP5MG and NSF and ATP5PD and ATP5PB) or (ATP5PF and ATP5MG and ATP5MF and ATP5MC2 and ATP5ME and ATP5PD and ATP5PB and NSF) or (ATP5PF and ATP5ME and ATP5MG and NSF and ATP5MF and ATP5PB and ATP5MC3 and ATP5PD) or (ATP5PD and ATP5PB and ATP5MC3 and NSF and ATP5MG and ATP5MF and ATP5ME and ATP5PF) or (ATP5ME and ATP5MF and ATP5MG and NSF and ATP5PF and ATP5PB and ATP5PD and ATP5MC1) or (ATP5MG and ATP5MC2 and ATP5PF and ATP5ME and ATP5PD and ATP5PB and ATP5MF and NSF) or (ATP5MG and ATP5PF and ATP5ME and ATP5PD and ATP5PB and ATP5MF and ATP5MC1 and NSF) or (ATP5MF and ATP5MG and ATP5PB and ATP5ME and ATP5MC3 and ATP5PD and ATP5PF and NSF) or (ATP5MF and ATP5MG and ATP5PB and ATP5ME and ATP5PF and ATP5MC3 and ATP5PD and NSF) or (ATP5MF and ATP5MG and ATP5PB and ATP5PF and ATP5ME and ATP5MC2 and ATP5PD and NSF) or (ATP5PD and NSF and ATP5MF and ATP5MG and ATP5PF and ATP5PB and ATP5ME and ATP5MC2) or (NSF and ATP5PF and ATP5PD and ATP5PB and ATP5ME and ATP5MC2 and ATP5MF and ATP5MG) or (ATP5MC3 and ATP5PB and ATP5PD and NSF and ATP5PF and ATP5MF and ATP5MG and ATP5ME) or (ATP5MG and ATP5MF and ATP5PB and ATP5ME and ATP5MC1 and ATP5PD and ATP5PF and NSF) or (ATP5ME and ATP5PF and ATP5MF and ATP5MG and NSF and ATP5MC3 and ATP5PD and ATP5PB) or (ATP5MF and ATP5MG and ATP5ME and ATP5PB and ATP5MC3 and ATP5PD and NSF and ATP5PF) or (ATP5PB and ATP5PD and ATP5PF and NSF and ATP5MF and ATP5MG and ATP5MC3 and ATP5ME) or (NSF and ATP5PD and ATP5MC3 and ATP5PB and ATP5ME and ATP5PF and ATP5MF and ATP5MG) or (ATP5MC1 and NSF and ATP5PF and ATP5PB and ATP5PD and ATP5ME and ATP5MF and ATP5MG) or (ATP5MF and ATP5MG and ATP5PF and ATP5ME and ATP5MC1 and ATP5PD and ATP5PB and NSF) or (ATP5PB and ATP5PF and ATP5ME and ATP5MG and NSF and ATP5MF and ATP5MC3 and ATP5PD) or (NSF and ATP5PF and ATP5MF and ATP5PD and ATP5PB and ATP5ME and ATP5MC3 and ATP5MG) or (NSF and ATP5PF and ATP5PD and ATP5MC3 and ATP5PB and ATP5ME and ATP5MF and ATP5MG) or (ATP5PF and ATP5ME and ATP5MF and ATP5MG and NSF and ATP5PD and ATP5MC3 and ATP5PB) or (NSF and ATP5PF and ATP5MC3 and ATP5PD and ATP5PB and ATP5ME and ATP5MF and ATP5MG) or (ATP5MC3 and ATP5PF and ATP5ME and ATP5PB and ATP5MG and ATP5MF and NSF and ATP5PD) or (NSF and ATP5PB and ATP5PD and ATP5MC1 and ATP5ME and ATP5PF and ATP5MG and ATP5MF) or (ATP5MF and ATP5MG and ATP5ME and ATP5PF and ATP5MC3 and ATP5PB and ATP5PD and NSF) or (NSF and ATP5PB and ATP5PD and ATP5ME and ATP5MC2 and ATP5MF and ATP5PF and ATP5MG) or (ATP5PD and ATP5MC1 and NSF and ATP5MG and ATP5MF and ATP5PF and ATP5ME and ATP5PB) or (ATP5PD and NSF and ATP5PF and ATP5MF and ATP5MG and ATP5ME and ATP5PB and ATP5MC2) or (NSF and ATP5MC1 and ATP5MF and ATP5PB and ATP5PD and ATP5ME and ATP5PF and ATP5MG) or (NSF and ATP5PF and ATP5MC1 and ATP5PB and ATP5PD and ATP5ME and ATP5MG and ATP5MF) or (ATP5PD and ATP5MC1 and ATP5PB and ATP5MF and ATP5PF and NSF and ATP5MG and ATP5ME) or (ATP5MF and ATP5MG and ATP5ME and ATP5PF and ATP5MC3 and ATP5PD and ATP5PB and NSF) or (ATP5ME and ATP5MF and ATP5MG and NSF and ATP5PF and ATP5MC1 and ATP5PD and ATP5PB) or (ATP5ME and ATP5MF and ATP5MG and NSF and ATP5PF and ATP5PB and ATP5PD and ATP5MC3) or (NSF and ATP5PF and ATP5MF and ATP5MC1 and ATP5PD and ATP5PB and ATP5ME and ATP5MG) or (ATP5PB and ATP5MC1 and ATP5PD and NSF and ATP5PF and ATP5MG and ATP5MF and ATP5ME) or (ATP5MC1 and ATP5PD and ATP5MF and ATP5PF and NSF and ATP5MG and ATP5PB and ATP5ME) or (ATP5PD and NSF and ATP5MF and ATP5MG and ATP5MC3 and ATP5PB and ATP5PF and ATP5ME) or (ATP5MF and NSF and ATP5PF and ATP5PD and ATP5MC3 and ATP5ME and ATP5PB and ATP5MG) or (ATP5MF and ATP5MG and ATP5ME and ATP5PB and ATP5MC3 and ATP5PD and ATP5PF and NSF) or (NSF and ATP5PB and ATP5PD and ATP5ME and ATP5MC3 and ATP5PF and ATP5MF and ATP5MG) or (NSF and ATP5PD and ATP5MC2 and ATP5PB and ATP5ME and ATP5PF and ATP5MF and ATP5MG) or (NSF and ATP5PD and ATP5PB and ATP5MC3 and ATP5ME and ATP5PF and ATP5MF and ATP5MG) or (ATP5MC2 and ATP5ME and ATP5MG and ATP5MF and ATP5PF and NSF and ATP5PD and ATP5PB) or (ATP5PF and NSF and ATP5PD and ATP5MC3 and ATP5ME and ATP5PB and ATP5MG and ATP5MF) or (ATP5MG and ATP5MF and ATP5MC2 and ATP5ME and ATP5PB and ATP5PD and NSF and ATP5PF) or (ATP5ME and ATP5MG and ATP5MF and ATP5PF and NSF and ATP5PB and ATP5PD and ATP5MC3) or (ATP5PD and ATP5PB and NSF and ATP5MC1 and ATP5PF and ATP5MF and ATP5MG and ATP5ME) or (NSF and ATP5PD and ATP5PB and ATP5MC2 and ATP5PF and ATP5ME and ATP5MG and ATP5MF) or (ATP5MC1 and ATP5PF and NSF and ATP5PD and ATP5PB and ATP5ME and ATP5MG and ATP5MF) or (ATP5MC3 and ATP5PD and ATP5PB and NSF and ATP5MF and ATP5MG and ATP5PF and ATP5ME) or (ATP5PB and ATP5PD and NSF and ATP5MG and ATP5MF and ATP5PF and ATP5ME and ATP5MC3) or (ATP5PD and ATP5MC3 and ATP5MF and NSF and ATP5MG and ATP5PF and ATP5PB and ATP5ME) or (NSF and ATP5PF and ATP5PD and ATP5ME and ATP5PB and ATP5MC2 and ATP5MF and ATP5MG) or (ATP5MG and ATP5ME and ATP5MC1 and ATP5PD and ATP5PB and NSF and ATP5PF and ATP5MF) or (ATP5MG and ATP5ME and ATP5MC2 and ATP5PB and ATP5PD and NSF and ATP5MF and ATP5PF) or (ATP5ME and ATP5PF and ATP5MC2 and ATP5MG and NSF and ATP5MF and ATP5PD and ATP5PB) or (ATP5PD and ATP5MC1 and NSF and ATP5PF and ATP5MF and ATP5MG and ATP5ME and ATP5PB) or (ATP5MG and ATP5MF and ATP5ME and ATP5PB and ATP5PD and ATP5MC3 and ATP5PF and NSF) or (ATP5ME and ATP5MG and ATP5MF and ATP5PF and NSF and ATP5MC1 and ATP5PD and ATP5PB) or (ATP5MC1 and ATP5PD and ATP5PB and NSF and ATP5MF and ATP5MG and ATP5ME and ATP5PF) or (ATP5MG and ATP5ME and ATP5MC2 and ATP5PF and ATP5PD and ATP5PB and NSF and ATP5MF) or (ATP5PD and ATP5PF and NSF and ATP5MC1 and ATP5MG and ATP5MF and ATP5ME and ATP5PB) or (ATP5MG and ATP5ME and ATP5PF and ATP5MC2 and ATP5PB and ATP5PD and NSF and ATP5MF) or (ATP5MC1 and NSF and ATP5PD and ATP5PB and ATP5ME and ATP5PF and ATP5MF and ATP5MG) or (ATP5PD and NSF and ATP5PF and ATP5MF and ATP5MG and ATP5MC2 and ATP5PB and ATP5ME) or (ATP5PD and NSF and ATP5MF and ATP5MG and ATP5ME and ATP5PB and ATP5PF and ATP5MC2) or (ATP5ME and ATP5PF and ATP5MG and NSF and ATP5MF and ATP5MC3 and ATP5PD and ATP5PB) or (ATP5ME and ATP5PB and ATP5PF and ATP5MC2 and ATP5MF and ATP5MG and NSF and ATP5PD) or (NSF and ATP5PD and ATP5MC1 and ATP5PB and ATP5PF and ATP5ME and ATP5MG and ATP5MF) or (ATP5PD and ATP5MC3 and ATP5PF and ATP5MF and NSF and ATP5MG and ATP5PB and ATP5ME) or (ATP5PD and NSF and ATP5MF and ATP5MG and ATP5PB and ATP5PF and ATP5ME and ATP5MC3) or (NSF and ATP5MF and ATP5PB and ATP5PD and ATP5ME and ATP5PF and ATP5MC3 and ATP5MG) or (ATP5PD and ATP5PB and NSF and ATP5MC1 and ATP5MG and ATP5MF and ATP5ME and ATP5PF) or (NSF and ATP5MC1 and ATP5PB and ATP5PD and ATP5PF and ATP5ME and ATP5MF and ATP5MG) or (ATP5PF and ATP5ME and ATP5MG and ATP5MF and NSF and ATP5PD and ATP5PB and ATP5MC3) or (ATP5MG and ATP5MF and ATP5ME and ATP5MC3 and ATP5PB and ATP5PD and NSF and ATP5PF) or (NSF and ATP5PF and ATP5PB and ATP5PD and ATP5ME and ATP5MC2 and ATP5MF and ATP5MG) or (ATP5PB and ATP5PD and NSF and ATP5MF and ATP5MG and ATP5PF and ATP5ME and ATP5MC2) or (ATP5PD and ATP5MC3 and NSF and ATP5MF and ATP5MG and ATP5ME and ATP5PB and ATP5PF) or (ATP5PF and NSF and ATP5MF and ATP5MC3 and ATP5PB and ATP5PD and ATP5ME and ATP5MG) or (ATP5MF and ATP5MG and ATP5ME and ATP5PF and ATP5PB and ATP5PD and ATP5MC3 and NSF) or (ATP5ME and ATP5PB and ATP5PF and ATP5MC2 and ATP5MG and NSF and ATP5MF and ATP5PD) or (ATP5MF and ATP5MG and ATP5MC2 and ATP5ME and ATP5PD and ATP5PB and ATP5PF and NSF) or (ATP5PB and ATP5MC3 and ATP5PD and NSF and ATP5PF and ATP5MF and ATP5MG and ATP5ME) or (ATP5PB and ATP5PD and ATP5MC1 and NSF and ATP5MF and ATP5MG and ATP5ME and ATP5PF) or (ATP5ME and ATP5PB and ATP5MC2 and ATP5MG and ATP5PF and NSF and ATP5MF and ATP5PD) or (ATP5PF and ATP5MG and ATP5MF and ATP5ME and ATP5PB and ATP5PD and ATP5MC1 and NSF) or (ATP5ME and ATP5MG and NSF and ATP5MC1 and ATP5MF and ATP5PF and ATP5PD and ATP5PB) or (ATP5PF and NSF and ATP5PD and ATP5PB and ATP5ME and ATP5MC2 and ATP5MF and ATP5MG) or (ATP5ME and ATP5MF and ATP5MG and ATP5PF and NSF and ATP5MC1 and ATP5PD and ATP5PB) or (ATP5MC2 and ATP5ME and ATP5MF and ATP5MG and ATP5PF and NSF and ATP5PD and ATP5PB) or (ATP5PB and ATP5PD and NSF and ATP5MF and ATP5MG and ATP5ME and ATP5MC2 and ATP5PF) or (ATP5MG and ATP5MF and ATP5ME and ATP5PB and ATP5PD and ATP5MC3 and ATP5PF and NSF) or (ATP5ME and ATP5MF and ATP5MG and NSF and ATP5PF and ATP5MC1 and ATP5PB and ATP5PD) or (ATP5MF and ATP5MG and ATP5ME and ATP5PB and ATP5PD and ATP5MC1 and ATP5PF and NSF) or (ATP5MC1 and ATP5PD and NSF and ATP5MG and ATP5MF and ATP5PB and ATP5PF and ATP5ME) or (ATP5PB and ATP5PD and ATP5MC1 and ATP5PF and NSF and ATP5MF and ATP5MG and ATP5ME) or (ATP5ME and ATP5PF and ATP5PB and ATP5MG and ATP5MF and NSF and ATP5MC1 and ATP5PD) or (NSF and ATP5PF and ATP5PB and ATP5PD and ATP5ME and ATP5MC2 and ATP5MF and ATP5MG) or (ATP5PB and ATP5PF and ATP5ME and ATP5MF and ATP5MG and NSF and ATP5MC3 and ATP5PD) or (ATP5MC2 and ATP5ME and ATP5MG and ATP5MF and NSF and ATP5PF and ATP5PB and ATP5PD) or (ATP5PB and ATP5MC1 and ATP5PD and NSF and ATP5MF and ATP5MG and ATP5PF and ATP5ME) or (ATP5ME and ATP5MG and ATP5MF and ATP5PF and NSF and ATP5PB and ATP5PD and ATP5MC1) or (ATP5PB and ATP5ME and ATP5MG and NSF and ATP5MF and ATP5PF and ATP5MC3 and ATP5PD) or (ATP5ME and ATP5MG and ATP5PF and ATP5MF and NSF and ATP5PD and ATP5MC3 and ATP5PB) or (ATP5PB and ATP5MC3 and ATP5PD and NSF and ATP5PF and ATP5MF and ATP5MG and ATP5ME) or (ATP5PD and ATP5PB and ATP5PF and NSF and ATP5MG and ATP5MF and ATP5MC2 and ATP5ME) or (ATP5PB and ATP5MC3 and ATP5PD and NSF and ATP5PF and ATP5MF and ATP5MG and ATP5ME) or (ATP5ME and ATP5PB and ATP5PF and ATP5MC2 and ATP5MF and ATP5MG and NSF and ATP5PD) or (ATP5MF and NSF and ATP5MC1 and ATP5PD and ATP5PB and ATP5ME and ATP5PF and ATP5MG) or (ATP5MG and ATP5MF and ATP5MC2 and ATP5PF and ATP5ME and ATP5PD and ATP5PB and NSF) or (NSF and ATP5PD and ATP5MC3 and ATP5PB and ATP5ME and ATP5PF and ATP5MG and ATP5MF) or (NSF and ATP5MF and ATP5PB and ATP5PD and ATP5ME and ATP5MC2 and ATP5PF and ATP5MG) or (NSF and ATP5PD and ATP5MC1 and ATP5PB and ATP5PF and ATP5ME and ATP5MF and ATP5MG) or (NSF and ATP5PD and ATP5PB and ATP5ME and ATP5MC3 and ATP5MF and ATP5PF and ATP5MG) or (ATP5MG and ATP5MF and ATP5PF and ATP5ME and ATP5PB and ATP5PD and ATP5MC1 and NSF) or (ATP5PF and ATP5MF and ATP5MG and ATP5MC2 and ATP5PB and ATP5ME and ATP5PD and NSF) or (ATP5PD and ATP5PB and NSF and ATP5MG and ATP5MF and ATP5PF and ATP5MC3 and ATP5ME) or (ATP5MC1 and ATP5PD and ATP5PB and ATP5MF and NSF and ATP5MG and ATP5PF and ATP5ME) or (NSF and ATP5PF and ATP5PB and ATP5MC3 and ATP5PD and ATP5ME and ATP5MF and ATP5MG) or (ATP5PB and ATP5PD and ATP5PF and NSF and ATP5MF and ATP5MG and ATP5ME and ATP5MC2) or (ATP5PB and ATP5PD and ATP5MC3 and NSF and ATP5MF and ATP5MG and ATP5PF and ATP5ME) or (ATP5MF and ATP5PF and ATP5MG and ATP5ME and ATP5PB and ATP5PD and ATP5MC3 and NSF) or (ATP5PB and ATP5PD and ATP5MC1 and NSF and ATP5MF and ATP5MG and ATP5PF and ATP5ME) or (ATP5PD and ATP5PB and ATP5MC1 and NSF and ATP5MG and ATP5MF and ATP5ME and ATP5PF) or (ATP5MF and ATP5MG and ATP5ME and ATP5PF and ATP5MC3 and ATP5PD and ATP5PB and NSF) or (ATP5PB and ATP5PD and NSF and ATP5PF and ATP5MF and ATP5MG and ATP5ME and ATP5MC3) or (ATP5PD and ATP5MC1 and NSF and ATP5MF and ATP5MG and ATP5ME and ATP5PB and ATP5PF) or (NSF and ATP5PF and ATP5PB and ATP5PD and ATP5ME and ATP5MC3 and ATP5MF and ATP5MG) or (ATP5PD and ATP5PB and NSF and ATP5MG and ATP5PF and ATP5MF and ATP5MC3 and ATP5ME) or (ATP5MF and ATP5PF and ATP5MG and ATP5MC2 and ATP5ME and ATP5PD and ATP5PB and NSF) or (ATP5PB and ATP5ME and ATP5MC3 and ATP5PF and ATP5MF and ATP5MG and NSF and ATP5PD) or (ATP5ME and ATP5PF and ATP5MC3 and ATP5MF and ATP5MG and NSF and ATP5PB and ATP5PD) or (NSF and ATP5PD and ATP5PF and ATP5MC2 and ATP5ME and ATP5PB and ATP5MG and ATP5MF) or (ATP5PD and ATP5PB and ATP5MF and NSF and ATP5MC1 and ATP5MG and ATP5ME and ATP5PF) or (ATP5MF and ATP5MG and ATP5PF and ATP5PB and ATP5ME and ATP5PD and ATP5MC1 and NSF) or (ATP5PD and ATP5PF and NSF and ATP5MC1 and ATP5MG and ATP5MF and ATP5ME and ATP5PB) or (ATP5MF and ATP5PF and NSF and ATP5MC1 and ATP5PD and ATP5PB and ATP5ME and ATP5MG) or (ATP5MC1 and ATP5PB and ATP5PD and NSF and ATP5MG and ATP5MF and ATP5PF and ATP5ME) or (ATP5PF and ATP5ME and ATP5MF and ATP5MG and NSF and ATP5MC3 and ATP5PB and ATP5PD) or (ATP5PF and ATP5MG and ATP5MF and ATP5ME and ATP5PD and ATP5PB and ATP5MC1 and NSF) or (NSF and ATP5PD and ATP5MC3 and ATP5PF and ATP5PB and ATP5ME and ATP5MF and ATP5MG) or (NSF and ATP5PF and ATP5PD and ATP5PB and ATP5MC3 and ATP5ME and ATP5MG and ATP5MF) or (ATP5MF and ATP5MG and ATP5ME and ATP5MC3 and ATP5PD and ATP5PB and ATP5PF and NSF) or (ATP5MC3 and ATP5PD and ATP5MF and ATP5PF and NSF and ATP5MG and ATP5PB and ATP5ME) or (NSF and ATP5PD and ATP5PB and ATP5MC3 and ATP5PF and ATP5ME and ATP5MF and ATP5MG) or (ATP5PF and ATP5PB and ATP5ME and ATP5MG and ATP5MF and NSF and ATP5MC3 and ATP5PD) or (ATP5MC1 and ATP5PD and NSF and ATP5MF and ATP5PF and ATP5MG and ATP5PB and ATP5ME) or (ATP5PB and ATP5PD and ATP5MC3 and ATP5PF and NSF and ATP5MF and ATP5MG and ATP5ME) or (NSF and ATP5PF and ATP5MF and ATP5PB and ATP5PD and ATP5ME and ATP5MC3 and ATP5MG) or (ATP5ME and ATP5MG and ATP5MF and NSF and ATP5PF and ATP5PD and ATP5MC1 and ATP5PB) or (ATP5PD and NSF and ATP5MF and ATP5MG and ATP5MC2 and ATP5PB and ATP5PF and ATP5ME) or (ATP5PB and ATP5MC1 and ATP5PD and NSF and ATP5MF and ATP5MG and ATP5PF and ATP5ME) or (ATP5MF and ATP5PF and ATP5MG and ATP5ME and ATP5MC2 and ATP5PD and ATP5PB and NSF) or (ATP5MC2 and ATP5ME and ATP5MG and ATP5MF and ATP5PF and NSF and ATP5PB and ATP5PD) or (ATP5MG and ATP5ME and ATP5PD and ATP5MC3 and ATP5PB and ATP5PF and NSF and ATP5MF) or (NSF and ATP5PF and ATP5PB and ATP5PD and ATP5MC3 and ATP5ME and ATP5MF and ATP5MG) or (ATP5PF and ATP5PB and ATP5ME and ATP5MF and ATP5MG and NSF and ATP5PD and ATP5MC3) or (ATP5MF and ATP5MG and ATP5ME and ATP5PF and ATP5PB and ATP5MC3 and ATP5PD and NSF) or (ATP5PB and ATP5ME and ATP5MG and ATP5MF and ATP5MC1 and NSF and ATP5PF and ATP5PD) or (ATP5PD and ATP5MC3 and ATP5PB and NSF and ATP5PF and ATP5MF and ATP5MG and ATP5ME) or (ATP5MF and ATP5MG and ATP5MC2 and ATP5ME and ATP5PF and ATP5PD and ATP5PB and NSF) or (ATP5ME and ATP5MC3 and ATP5MF and ATP5MG and ATP5PF and NSF and ATP5PB and ATP5PD)) and ((ATP5F1C and ATP5F1A and ATP5F1E and ATP5F1D and ATP5F1B) or (ATP5F1C and ATP5F1A and ATP5F1B and ATP5F1E and ATP5F1D) or (ATP5F1B and ATP5F1D and ATP5F1C and ATP5F1E and ATP5F1A) or (ATP5F1C and ATP5F1B and ATP5F1A and ATP5F1D and ATP5F1E) or (ATP5F1E and ATP5F1D and ATP5F1B and ATP5F1C and ATP5F1A) or (ATP5F1D and ATP5F1C and ATP5F1E and ATP5F1A and ATP5F1B) or (ATP5F1C and ATP5F1A and ATP5F1B and ATP5F1D and ATP5F1E) or (ATP5F1B and ATP5F1D and ATP5F1A and ATP5F1E and ATP5F1C) or (ATP5F1B and ATP5F1A and ATP5F1D and ATP5F1E and ATP5F1C) or (ATP5F1E and ATP5F1D and ATP5F1B and ATP5F1C and ATP5F1A) or (ATP5F1A and ATP5F1B and ATP5F1D and ATP5F1C and ATP5F1E) or (ATP5F1D and ATP5F1B and ATP5F1E and ATP5F1A and ATP5F1C) or (ATP5F1C and ATP5F1D and ATP5F1A and ATP5F1B and ATP5F1E) or (ATP5F1D and ATP5F1E and ATP5F1C and ATP5F1A and ATP5F1B) or (ATP5F1B and ATP5F1E and ATP5F1C and ATP5F1D and ATP5F1A) or (ATP5F1A and ATP5F1C and ATP5F1E and ATP5F1D and ATP5F1B) or (ATP5F1E and ATP5F1B and ATP5F1A and ATP5F1D and ATP5F1C) or (ATP5F1C and ATP5F1E and ATP5F1A and ATP5F1D and ATP5F1B) or (ATP5F1C and ATP5F1A and ATP5F1D and ATP5F1B and ATP5F1E) or (ATP5F1C and ATP5F1A and ATP5F1E and ATP5F1B and ATP5F1D) or (ATP5F1E and ATP5F1B and ATP5F1C and ATP5F1D and ATP5F1A) or (ATP5F1D and ATP5F1A and ATP5F1C and ATP5F1E and ATP5F1B) or (ATP5F1A and ATP5F1B and ATP5F1C and ATP5F1E and ATP5F1D) or (ATP5F1D and ATP5F1A and ATP5F1B and ATP5F1E and ATP5F1C)).
- 5 H+ [mitochondria] + Nicotinamide adenine dinucleotide - reduced [mitochondria] + Ubiquinone-10 [mitochondria] → 4 H+ [cytosol] + Nicotinamide adenine dinucleotide [mitochondria] + Ubiquinol-10 [mitochondria]. NADH dehydrogenase, mitochondrial, encoded by (NDUFA5 and NDUFA7 and NDUFS4 and MT-ND4 and MT-ND5 and NDUFC1 and NDUFA11 and NDUFS1 and NDUFB8 and NDUFB7 and NDUFV1 and NDUFB9 and NDUFB4 and NDUFA6 and MT-ND1 and MT-ND4L and NDUFA8 and NDUFV3 and NDUFB5 and NDUFAB1 and MT-ND6 and TUSC3 and MT-ND3 and NDUFA10 and NDUFA9 and NDUFA13 and NDUFS7 and NDUFS3 and MT-ND2 and NDUFB6 and NDUFB10 and NDUFS5 and NDUFB1 and NDUFA1 and NDUFC2 and NDUFS6 and NDUFA3 and NDUFB2 and NDUFS2 and NDUFS8 and NDUFB3 and COXFA4 and NDUFA2 and NDUFA12 and NDUFV2) or (NDUFS8 and NDUFB2 and NDUFS2 and NDUFA12 and NDUFA2 and NDUFV2 and NDUFB3 and COXFA4 and NDUFA13 and TUSC3 and NDUFS7 and MT-ND2 and NDUFS3 and NDUFV3 and MT-ND3 and NDUFA10 and NDUFA9 and NDUFB1 and NDUFA1 and NDUFC2 and NDUFS6 and NDUFA3 and NDUFB6 and NDUFB10 and NDUFS5 and NDUFB7 and NDUFV1 and NDUFB8 and MT-ND1 and MT-ND4L and NDUFA8 and NDUFB5 and MT-ND6 and NDUFAB1 and NDUFB9 and NDUFB4 and NDUFA6 and MT-ND4 and MT-ND5 and NDUFA11 and NDUFC1 and NDUFA5 and NDUFS4 and NDUFA7 and NDUFS1) or (NDUFB9 and NDUFB4 and NDUFA6 and MT-ND1 and MT-ND4L and NDUFA8 and NDUFAB1 and NDUFB5 and MT-ND6 and NDUFB8 and NDUFB7 and NDUFV1 and NDUFS1 and NDUFA5 and NDUFS4 and NDUFA7 and MT-ND4 and MT-ND5 and NDUFC1 and NDUFA11 and NDUFB3 and COXFA4 and NDUFA2 and NDUFA12 and NDUFV2 and NDUFS2 and NDUFB2 and NDUFS8 and NDUFB6 and NDUFB10 and NDUFS5 and NDUFA1 and NDUFC2 and NDUFB1 and NDUFS6 and NDUFA3 and TUSC3 and NDUFV3 and MT-ND3 and NDUFA9 and NDUFA10 and NDUFA13 and NDUFS7 and NDUFS3 and MT-ND2) or (NDUFS1 and MT-ND4 and NDUFA11 and NDUFC1 and MT-ND5 and NDUFA5 and NDUFA7 and NDUFS4 and NDUFA8 and MT-ND1 and MT-ND4L and MT-ND6 and NDUFB5 and NDUFAB1 and NDUFB6 and NDUFB4 and NDUFB9 and NDUFA6 and NDUFB7 and NDUFV1 and NDUFB8 and NDUFB1 and NDUFC2 and NDUFA1 and NDUFA3 and NDUFS6 and NDUFS5 and NDUFB10 and NDUFS7 and NDUFA13 and NDUFS3 and MT-ND2 and TUSC3 and NDUFA9 and NDUFA10 and MT-ND3 and NDUFV3 and NDUFA2 and NDUFA12 and NDUFV2 and NDUFB3 and COXFA4 and NDUFS8 and NDUFB2 and NDUFS2) or (NDUFS5 and NDUFB10 and NDUFA1 and NDUFB1 and NDUFC2 and NDUFA3 and NDUFS6 and TUSC3 and NDUFA9 and NDUFA10 and MT-ND3 and NDUFS7 and NDUFA13 and NDUFS3 and MT-ND2 and NDUFB3 and COXFA4 and NDUFA12 and NDUFA2 and NDUFV2 and NDUFS2 and NDUFB2 and NDUFS8 and NDUFS1 and NDUFA5 and NDUFA7 and NDUFS4 and MT-ND4 and NDUFC1 and NDUFA11 and MT-ND5 and NDUFB9 and NDUFB4 and NDUFA6 and MT-ND1 and NDUFA8 and MT-ND4L and NDUFB5 and NDUFAB1 and MT-ND6 and NDUFB6 and NDUFV3 and NDUFB8 and NDUFB7 and NDUFV1) or (NDUFV1 and NDUFB7 and NDUFB8 and NDUFV3 and NDUFB6 and MT-ND6 and NDUFB5 and NDUFAB1 and MT-ND1 and NDUFA8 and MT-ND4L and NDUFA6 and NDUFB9 and NDUFB4 and MT-ND5 and NDUFC1 and NDUFA11 and MT-ND4 and NDUFA7 and NDUFS4 and NDUFA5 and NDUFS1 and NDUFS8 and NDUFS2 and NDUFB2 and NDUFV2 and NDUFA2 and NDUFA12 and COXFA4 and NDUFB3 and MT-ND2 and NDUFS3 and NDUFA13 and TUSC3 and NDUFS7 and MT-ND3 and NDUFA9 and NDUFA10 and NDUFS6 and NDUFA3 and NDUFA1 and NDUFB1 and NDUFC2 and NDUFB10 and NDUFS5) or (NDUFB10 and NDUFS5 and NDUFS6 and NDUFA3 and NDUFA1 and NDUFC2 and NDUFB1 and MT-ND3 and NDUFV3 and NDUFA10 and NDUFA9 and NDUFS3 and MT-ND2 and NDUFA13 and TUSC3 and NDUFS7 and COXFA4 and NDUFB3 and NDUFV2 and NDUFA2 and NDUFA12 and NDUFB2 and NDUFS2 and NDUFS8 and NDUFS1 and NDUFA7 and NDUFS4 and NDUFA5 and MT-ND5 and NDUFC1 and NDUFA11 and MT-ND4 and NDUFA6 and NDUFB9 and NDUFB4 and NDUFB6 and NDUFAB1 and MT-ND6 and NDUFB5 and NDUFA8 and MT-ND1 and MT-ND4L and NDUFB8 and NDUFV1 and NDUFB7) or (NDUFB5 and MT-ND6 and NDUFAB1 and NDUFV3 and MT-ND1 and MT-ND4L and NDUFA8 and NDUFA6 and NDUFB4 and NDUFB9 and NDUFV1 and NDUFB7 and NDUFB8 and NDUFS1 and NDUFC1 and NDUFA11 and MT-ND5 and MT-ND4 and NDUFS4 and NDUFA7 and NDUFA5 and NDUFV2 and NDUFA12 and NDUFA2 and COXFA4 and NDUFB3 and NDUFS8 and NDUFB2 and NDUFS2 and NDUFA3 and NDUFS6 and NDUFC2 and NDUFB1 and NDUFA1 and NDUFS5 and NDUFB10 and NDUFB6 and MT-ND2 and NDUFS3 and TUSC3 and NDUFS7 and NDUFA13 and NDUFA10 and NDUFA9 and MT-ND3).
- H2O + Diphosphate → H+ + 2 Phosphate in the cytosol. Inorganic diphosphatase (EC 3.6.1.1), encoded by PPA1.
- H2O + Diphosphate → H+ + 2 Phosphate in the mitochondria. Inorganic diphosphatase (EC 3.6.1.1), encoded by PPA2 or PPA2 or PPA2 or PPA2.